Ortholog: macrophage scavenger receptor 1
KEGG ortholog K06558
Symbol: MSR1, CD204

[Pathways]
- Phagosome (map04145)

[Diseases]
- Barrett esophagus (H01901)

[Functional classification]
- KEGG Orthology (KO) > Brite Hierarchies > Protein families: genetic information processing > Membrane trafficking
- KEGG Orthology (KO) > Brite Hierarchies > Protein families: signaling and cellular processes > CD molecules
- Membrane trafficking > Endocytosis > Phagocytosis > Scavenger receptors
- CD molecules > Proteins

[Genes in model organisms]
- Homo sapiens (human): MSR1
- Mus musculus (house mouse): Msr1
- Rattus norvegicus (rat): Msr1

[Cross-references]
- GO: 0005044

[References]
- Matsumoto A et al. Human macrophage scavenger receptors: primary structure, expression, and localization in atherosclerotic lesions. Proc Natl Acad Sci U S A 87:9133-7 (1990) PMID:2251254
- Ishiguro T et al. Role of macrophage scavenger receptors in response to Listeria monocytogenes infection in mice. Am J Pathol 158:179-88 (2001) doi:10.1016/S0002-9440(10)63956-9
